Caption: Schematic diagrams showing that miR-199a-5p is downregulated in OSCC tissues and cell lines, and miR-199a-5p acts as tumor suppressor that inhibits NF-κB signaling pathways by targeting IKKβ, thereby inhibiting the progression of OSCC. miR, microRNA; OSCC, oral squamous cell carcinoma; NF-κB, nuclear factor-κB; IKKβ, inhibitor of NF-κB kinase β.
Paper: MicroRNA-199a-5p functions as a tumor suppressor in oral squamous cell carcinoma via targeting the IKKβ/NF-κB signaling pathway. Dongyi Wei, et al. Int J Mol Med. 2019 Apr;43(4):1585-1596. PMC6414152, F6
Pathway figure: Schematic diagrams showing that miR-199a-5p is downregulated in OSCC tissues and cell lines, and miR-199a-5p acts as tumor suppressor that inhibits NFKB signaling pathways by targeting IKKB, thereby inhibiting the progression of OSCC
